phenylethylamine degradation I

Source: MetaCyc pathway diagram

Processes:
1. 2-phenylethylamine + H2O + O2 => hydrogen peroxide + phenylacetaldehyde + ammonium
   catalysed by: monoamine oxidase; TynA (needs or is activated by Cu2+ [outer membrane-bounded periplasmic space], topaquinone [outer membrane-bounded periplasmic space]) (inhibited by hydroxylamine [outer membrane-bounded periplasmic space], phenelzine [outer membrane-bounded periplasmic space], clorgyline [outer membrane-bounded periplasmic space], Hg2+ [outer membrane-bounded periplasmic space], semicarbazide [outer membrane-bounded periplasmic space], pargyline [outer membrane-bounded periplasmic space], iproniazid [outer membrane-bounded periplasmic space], isoniazid [outer membrane-bounded periplasmic space])
2. NAD+ + H2O + phenylacetaldehyde <=> 2 H+ + NADH + phenylacetate
   catalysed by: PeaE; FeaB (inhibited by phenylacetaldehyde); fatty aldehyde dehydrogenase [peroxisomal membrane]; ALDHI; StyD; phenylacetaldehyde dehydrogenase; benzaldehyde dehydrogenase

Identifier: 2PHENDEG-PWY
